Gene set: DINNENY_ZONE2_FE-DEPRIVATION_UP
Species: Arabidopsis thaliana
Database: PlantGSEA
Description: Significant up-regulation in ZONE2 of longitudinal  in response to iron-deprivation (Table S2 PubmedID:18436742)

Little is known about the way developmental cues affect how cells interpret their environment. We characterized the transcriptional response to high salinity of different cell layers and developmental stages of the Arabidopsis root and found that transcriptional responses are highly constrained by developmental parameters. These transcriptional changes lead to the differential regulation of specific biological functions in subsets of cell layers, several of which correspond to observable physiological changes. We showed that known stress pathways primarily control semiubiquitous responses and used mutants that disrupt epidermal patterning to reveal cell-layer¨Cspecific and inter¨Ccell-layer effects. By performing a similar analysis using iron deprivation, we identified common cell-type¨Cspecific stress responses and revealed the crucial role the environment plays in defining the transcriptional outcome of cell-fate decisions
Authors: Liming Lai and Xijin Ge
Collection: Literature

Genes (13):
- AT3G56360 (uncharacterized protein)
- IRT1 (iron-regulated transporter 1)
- AT2G21640 (marker for oxidative stress response protein)
- AT3G06890 (uncharacterized protein)
- NRAMP4 (natural resistance associated macrophage protein 4)
- OPT3 (oligopeptide transporter)
- CGLD27 (DUF1230 family protein (DUF1230))
- ORG1 (OBP3-responsive protein 1)
- AT1G47400 (uncharacterized protein)
- FRO3 (ferric reduction oxidase 3)
- AT5G05250 (uncharacterized protein)
- BTS (zinc finger protein-like protein)
- bHLH39 (basic helix-loop-helix (bHLH) DNA-binding superfamily protein)
